A KEGG ortholog group

## Reactions catalysed
  ITP + H2O <=> IDP + Orthophosphate (R00719)
  XTP + H2O <=> XDP + Orthophosphate (R12589)

## Pathways
  Purine metabolism (map00230)
  Metabolic pathways (map01100)
  Nucleotide metabolism (map01232)

## Functional classification
  Enzymes > 3. Hydrolases > 3.6  Acting on acid anhydrides > 3.6.1  In phosphorus-containing anhydrides > 3.6.1.73  this ortholog

This ortholog is inosine/xanthosine triphosphatase.
KEGG ortholog K01529
Symbol: yjjX
EC: 3.6.1.73

## Genes in model organisms
  Escherichia coli K-12 MG1655: yjjX

## Cross-references
  COG: COG1986

## References
  Zheng J et al. Identification of an ITPase/XTPase in Escherichia coli by structural and biochemical analysis. Structure 13:1511-20 (2005) doi:10.1016/j.str.2005.07.007
